An enzyme

Reaction:
* geranylgeranyl diphosphate + 5 isopentenyl diphosphate = 5 diphosphate + all-trans-nonaprenyl diphosphate

Reactions in KEGG:
* Geranylgeranyl diphosphate + 5 Isopentenyl diphosphate <=> all-trans-Nonaprenyl diphosphate + 5 Diphosphate (R09251)

Substrates:
* geranylgeranyl diphosphate; isopentenyl diphosphate

Products:
* diphosphate; all-trans-nonaprenyl diphosphate

Pathways:
* Terpenoid backbone biosynthesis (map00900)
* Biosynthesis of secondary metabolites (map01110)

Name of this enzyme: all-trans-nonaprenyl diphosphate synthase [geranylgeranyl-diphosphate specific]
EC 2.5.1.85
Class: Transferases > Transferring alkyl or aryl groups, other than methyl groups > Transferring alkyl or aryl groups, other than methyl groups (only sub-subclass identified to date)
Systematic name: geranylgeranyl-diphosphate:isopentenyl-diphosphate transtransferase (adding 5 isopentenyl units)
Also called: nonaprenyl diphosphate synthase (ambiguous); solanesyl diphosphate synthase (ambiguous); At-SPS2; At-SPS1; SPS1; SPS2

Comment:
* Geranylgeranyl diphosphate is preferred over farnesyl diphosphate as allylic substrate [1]. The plant Arabidopsis thaliana has two different enzymes that catalyse this reaction. SPS1 contributes to the biosynthesis of the ubiquinone side-chain while SPS2 supplies the precursor of the plastoquinone side-chains [2].

Orthologs:
* all-trans-nonaprenyl-diphosphate synthase (SPS, sds, K05356): Arabidopsis SPS2, SPS1

History:
* EC 2.5.1.85 created 1972 as EC 2.5.1.11, part transferred 2010 to EC 2.5.1.85

References:
* Hirooka K et al. Cloning and kinetic characterization of Arabidopsis thaliana solanesyl diphosphate synthase. Biochem J 370:679-86 (2003) PMID:12437513
* Hirooka K et al. Functional analysis of two solanesyl diphosphate synthases from Arabidopsis thaliana. Biosci Biotechnol Biochem 69:592-601 (2005) PMID:15784989
* Jun L et al. Identification and subcellular localization of two solanesyl diphosphate synthases from Arabidopsis thaliana. Plant Cell Physiol 45:1882-8 (2004) PMID:15653808
